Kinetic measurements of one enzymatic reaction
Homo sapiens: unspecific monooxygenase (EC 1.14.14.1), CYP2A6 (P11509). Source: Kinetic Analysis of Oxidation of Coumarins by Human Cytochrome P450 2A6 (PMID 15665333).
  - forward direction; tissue liver; recombinant; pH 7.4, 37 °C; Km(7-Methoxycoumarin) 1.3e-05 ± 2e-06 M, kcat 0.04 ± 0.002 s^-1, concentration(unknown compound) 2.5e-08 M, concentration(7-Methoxycoumarin) 0 to 0.0002 M
  - forward direction; tissue liver; recombinant; pH 7.4, 37 °C; concentration(7-Methoxycoumarin) 0 to 0.0002 M, kcat 0.037 ± 0.002 s^-1, concentration(Cytochrome b5) 2.5e-08 M, Km(7-Methoxycoumarin) 1e-05 ± 2e-06 M, concentration(unknown compound) 2.5e-08 M
  - forward direction; tissue liver; recombinant; pH 7.4, 37 °C; kcat 0.004167 ± 0.0003333 s^-1, Km(7-Methoxycoumarin) 1.3e-05 ± 3e-06 M, concentration(7-Methoxycoumarin) 0 to 0.0002 M, concentration(unknown compound) 2.5e-08 M

Reaction: H+ + NADPH + O2 + 7-Methoxycoumarin <-> H2O + NADP+ + Formaldehyde + Umbelliferone (SABIO-RK)
MetaNetX Reaction: MNXR132908